Pathway figure: Taurine effects on protein catabolism
Paper: The Beneficial Effects of Taurine to Counteract Sarcopenia. Bianca Maria Scicchitano, et al. Curr Protein Pept Sci. 2018 Jul;19(7):673-680. PMC6040170, Fig. (4)

Caption: Taurine may influence protein catabolism by down-regulating catabolic pathways. Taurine administration may inhibit atrogene expression through stimulating the Phosphoinositide 3-kinase- Protein kinase B-Mammalian Target of Rapamycin (AKT-PI3K-mTOR) pathway and subsequent blockade of Nuclear Factor κB (NF-κB) and Forkhead box O (FOXO) signaling.
